# ShaB (shaB, PA1055); also called phaC

Organism: Pseudomonas aeruginosa PAO1
Location: Cytoplasmic Membrane
General function: ATP synthesis coupled electron transport, oxidation-reduction process, sodium ion transmembrane transport
Specific function: oxidoreductase activity, acting on NAD(P)H, sodium:proton antiporter activity